MNXR206668: reaction in the MetaNetX namespace

Reaction: CMP (MNXM1103302) + 1,2-distearoylphosphatidylethanolamine (MNXM733922) = CDP-ethanolamine (MNXM1103456) + 1,2-Diacyl-sn-glycerol (didodecanoyl, n-C12:0) (MNXM4939)
Not balanced or not checked.
Compounds:
- CMP (MNXM1103302; chebi:60377), C9H12N3O8P, charge -2, SMILES NC1=NC(=O)N([C@@H]2O[C@H](COP(=O)([O-])[O-])[C@@H](O)[C@H]2O)C=C1
- 1,2-distearoylphosphatidylethanolamine (MNXM733922; chebi:47764), C41H82NO8P, charge 0, SMILES CCCCCCCCCCCCCCCCCC(=O)OCC(COP(=O)(O)OCCN)OC(=O)CCCCCCCCCCCCCCCCC
- CDP-ethanolamine (MNXM1103456; chebi:57876), C11H19N4O11P2, charge -1, SMILES NC1=NC(=O)N([C@@H]2O[C@H](COP(=O)([O-])OP(=O)([O-])OCC[NH3+])[C@@H](O)[C@H]2O)C=C1
- 1,2-Diacyl-sn-glycerol (didodecanoyl, n-C12:0) (MNXM4939; biggM:12dgr120), C27H52O5, charge 0, SMILES CCCCCCCCCCCC(=O)OCC(CO)OC(=O)CCCCCCCCCCC

The same reaction in each source database:
- VMH RE3267E: CDP-ethanolamine(1-) + 1,2-Diacyl-sn-glycerol (didodecanoyl, n-C12:0) => h + CMP + phosphatidylethanolamine
- VMH RE3267G: CDP-ethanolamine(1-) + 1,2-Diacyl-sn-glycerol (didodecanoyl, n-C12:0) => h + CMP + phosphatidylethanolamine
- VMH RE3267M: CDP-ethanolamine(1-) + 1,2-Diacyl-sn-glycerol (didodecanoyl, n-C12:0) => h + CMP + phosphatidylethanolamine
- VMH RE3267N: CDP-ethanolamine(1-) + 1,2-Diacyl-sn-glycerol (didodecanoyl, n-C12:0) => h + CMP + phosphatidylethanolamine
- VMH RE3267R: CDP-ethanolamine(1-) + 1,2-Diacyl-sn-glycerol (didodecanoyl, n-C12:0) => h + phosphatidylethanolamine + CMP
